Target: EVX1
Organism: Homo sapiens
Identifier: P49640
Protein name: Homeobox even-skipped homolog protein 1

Regulation collected from pathway and interaction resources:
- Signalling regulators without a cited paper, each activates EVX1: WEE1 [Wang]
- E2F4 (Transcription factor E2F4) regulates transcription of EVX1 [HTRIdb; PMID 17531812]
- GSC (Homeobox protein goosecoid) represses transcription of EVX1 [SIGNOR; PMID 22178155]

Intercellular roles and location: intracellular